Monobactam biosynthesis (SABIO-RK pathway)

1. L-Tyrosine + 4-Hydroxyphenylglyoxylate <-> 3-(4-Hydroxyphenyl)pyruvate + L-4-Hydroxyphenylglycine
2. ATP + L-Aspartate <-> ADP + 4-Phospho-L-aspartate
   aspartate kinase (EC 2.7.2.4): Arabidopsis thaliana AK2 (O23653), AKHSDH2 (O81852), AK1 (Q9LYU8), AK3 (Q9S702), AKHSDH1 (Q9SA18); Daucus carota P37142; Escherichia coli thrA (P00561), lysC (P08660); Pseudomonas stutzeri ask (A4VFY3), lysC (A4VJB4); Saccharomyces cerevisiae HOM3 (P10869); Streptococcus mutans; Thermus thermophilus ask (P61489)
   activators (+): Alanine; Cysteine; Isoleucine; Leucine; Serine; Valine
   inhibitors (-): KCl; L-Lysine; L-Threonine; Leucine; Lysine; NaCl; S-Adenosyl-L-methionine; Threonine
3. ATP + Sulfate <-> Diphosphate + Adenylylsulfate
   sulfate adenylyltransferase (EC 2.7.7.4): Escherichia coli cysD (P21156), cysN (P23845); Homo sapiens PAPSS1 (O43252); Penicillium chrysogenum met3 (Q12650); Saccharomyces cerevisiae; Spinacia oleracea
   inhibitors (-): ADP; AMP; Adenosine 3',5'-bisphosphate; Adenosine 5'-monosulfate; Adenosine 5'-phosphoramidate; Chlorate; NAD+; beta-Fluoro-ADP; beta-Methylene adenylylsulfate
   cofactors: Mg2+
4. Isonocardicin A <-> Nocardicin A
5. NAD+ + 2,3,4,5-Tetrahydrodipicolinate <-> NADH + H+ + L-2,3-Dihydrodipicolinate
   4-hydroxy-tetrahydrodipicolinate reductase (EC 1.17.1.8): Escherichia coli dapB (P04036); Mycobacterium tuberculosis dapB (P9WP23)
   inhibitors (-): Dipicolinic acid
6. NADP+ + 2,3,4,5-Tetrahydrodipicolinate <-> H+ + NADPH + L-2,3-Dihydrodipicolinate
   4-hydroxy-tetrahydrodipicolinate reductase (EC 1.17.1.8): Escherichia coli dapB (P04036); Mycobacterium tuberculosis dapB (P9WP23)
   inhibitors (-): Pyridine 2,6-dicarboxylate
7. H2O + Acetyl-CoA + 2,3,4,5-Tetrahydrodipicolinate <-> Coenzyme A + N-Acetyl-L-2-amino-6-oxopimelate
8. Riboflavin-5-phosphate + (S)-4-Hydroxymandelate <-> Reduced FMN + 4-Hydroxyphenylglyoxylate